Phenylalanine metabolism - general in Dolosigranulum pigrum
Subsystem of iDPM21RW: Model of Dolosigranulum pigrum 83VPs KB5 (BioModels MODEL2012220003), a genome-scale metabolic model of Dolosigranulum pigrum. It holds 4 reactions and 3 genes.

1. Acetaldehyde dehydrogenase (acetylating) (ACALD), EC 1.2.1.10
   Acetaldehyde + Coenzyme A + Nicotinamide adenine dinucleotide <=> Acetyl-CoA + H+ + Nicotinamide adenine dinucleotide - reduced  (cytosol)
   Genes: WP_112788999.1 or WP_143333867.1

2. 3-hydroxyadipyl-CoA dehydrogenase (NAD+) (HADPCOADH3), EC 1.1.1.35, 1.1.1.157
   (3S)-3-Hydroxyadipyl-CoA + Nicotinamide adenine dinucleotide <=> H+ + Nicotinamide adenine dinucleotide - reduced + 3-Oxoadipyl-CoA  (cytosol)

3. 3-oxoadipyl-CoA thiolase (3OXCOAT), EC 2.3.1.174, 2.3.1.16
   Coenzyme A + 3-Oxoadipyl-CoA => Acetyl-CoA + Succinyl-CoA  (cytosol)
   Genes: WP_143333907.1

4. Phenylalanine transaminase (PHETA1), EC 2.6.1.42, 2.6.1.1, 2.6.1.57, 2.6.1.58, 2.6.1.5, 2.6.1.9
   2-Oxoglutarate + L-Phenylalanine <=> L-Glutamate + Phenylpyruvate  (cytosol)